Curated chemical-gene interactions, Comparative Toxicogenomics Database
Organism: Gallus gallus

The compound results in decreased activity of protein:
- FGF2 (PMID 10569980)

Compound: Heparin (MeSH D006493)
